Curated chemical-gene interactions, Comparative Toxicogenomics Database
Organism: organism not stated

The compound results in decreased activity of protein:
- PTGS1 (PMID 9719496)

Compound: 1-(carboxymethyl)-3,5-diphenyl-2-methylbenzene (MeSH C115293)
